# NADH-quinone oxidoreductase subunit G (nuoG, PA2642); also called NADH dehydrogenase I subunit G, NDH-1 subunit G, NUO7

Organism: Pseudomonas aeruginosa PAO1
Location: Cytoplasm. Cell inner membrane; Peripheral membrane protein
General function: Involved in electron carrier activity
Specific function: NDH-1 shuttles electrons from NADH, via FMN and iron- sulfur (Fe-S) centers, to quinones in the respiratory chain. The immediate electron acceptor for the enzyme in this species is believed to be ubiquinone. Couples the redox reaction to proton translocation (for every two electrons transferred, four hydrogen ions are translocated across the cytoplasmic membrane), and thus conserves the redox energy in a proton gradient

## Reactions
Ubiquinol-8 + Acceptor <=> Ubiquinone-1 + Reduced acceptor
"a menaquinone" + 4 Hydrogen ion + NADH => "a menaquinol" + NAD
4 Hydrogen ion + NADH + "a menaquinone" => NAD + "a menaquinol"
NADH + Hydrogen ion + ETR-Quinones => NAD+ + ETR-Quinols

## Metabolites
2-Demethylmenaquinol 8; 2-Demethylmenaquinone 8; Hydrogen ion; Hydroquinone; Menaquinol 8; NAD; NADH; Quinone; Ubiquinol-1; Ubiquinol-8; Ubiquinone-1; Ubiquinone-8

## Gene Ontology
Component: cell part; membrane
Function: binding; catalytic activity; cation binding; electron carrier activity; ion binding; iron-sulfur cluster binding; metal cluster binding; metal ion binding; molybdenum ion binding; NADH dehydrogenase (quinone) activity; NADH dehydrogenase (ubiquinone) activity; NADH dehydrogenase activity; oxidoreductase activity; oxidoreductase activity, acting on NADH or NADPH; transition metal ion binding
Process: ATP synthesis coupled electron transport; cellular metabolic process; electron transport chain; generation of precursor metabolites and energy; metabolic process; oxidation reduction; respiratory electron transport chain